Text mining of the figure suggests these Homo sapiens genes: TRPM1, EGFR, TRPM4, TRPM7, TRPM2, MTOR, CTNNB1, MDM2, PTEN, RACK1, HIF1A, CCNE1, PCNA, CDK2, TRPM8

Caption: The effect of TRPM channels on signal pathways related to tumor progression. TRPM channels are widely involved in tumor cell proliferation, invasion, and metastasis by regulating signaling pathways related to tumor cell progression. (1) Wnt/β-catenin signaling pathway. Through the Ca2+/calmodulin-EGFR signaling axis, TRPM4 controls the activities of AKT1 and GSK-3β, facilitating β-catenin entry into the nucleus. (2) MAPK signaling pathway. a TRPM2 activates the MEK pathway by initiating PKC and inhibits JNK activation by reducing ROS and RNS levels in cells. b TRPM7 relies on calcium signaling to hinder the ERK1/2 pathway. c TRPM8 inhibits JNK and p38 MAPK pathways. 3) PI3k/AKT signaling pathway. a TRPM1-dependent calcium signaling activates AKT by rousing CaMKIIδ. b TRPM2 inhibits the activity of PTEN, a negative regulator of PI3k/AKT signaling pathway, by mediating calcium influx in cells. c TRPM4 upregulates intracellular Ca2+ levels to induce calpain-mediated focal adhesion kinase (FAK) hydrolysis, obstructing the PI3K/AKT/mTOR signaling cascade. d TRPM7 activates the PI3K/AKT signaling pathway through magnesium and calcium signaling. 4) HIF-1α signaling pathway. In addition to preventing RACK1-mediated HIF-1 degradation, TRPM7 can also slow down HIF-1 degradation by impeding AMPK activity. 5) Calcineurin/NFAT signaling pathway. Both TRPM7 and TRPM8 activate the calcium-regulated phosphatase/NFAT signaling pathway to dephosphorylate NFAT and facilitate its movement into the nucleus. 6) p53 signaling pathway. TRPM7 promotes MDM2-mediated p53 degradation by influencing Mg2+ influx, or promotes MDMX-mediated inhibition of p53 transcriptional activity by affecting Zn2+ influx
Paper: TRPM channels in human cancers: regulatory mechanism and therapeutic prospects. Qinfeng Liu, et al. Biomark Res. 2024;12(NA). PMC11616203, F3
Pathway figure: Effect of TRPM channels on signal pathways related to tumor progression
